MNXR115191: inhibitor of NF-kappaB kinase

Reaction: an IkappaB protein (MNXM18635) + ATP (MNXM3) = a phosphorylated IkappaB protein (MNXM20931) + ADP (MNXM40333)
Not balanced or not checked.
Compounds:
- an IkappaB protein (MNXM18635; metacycM:IkB-proteins)
- ATP (MNXM3; chebi:30616), C10H12N5O13P3, charge -4, SMILES NC1=NC=NC2=C1N=CN2[C@@H]1O[C@H](COP(=O)([O-])OP(=O)([O-])OP(=O)([O-])[O-])[C@@H](O)[C@H]1O
- a phosphorylated IkappaB protein (MNXM20931; metacycM:Phosphorylated-IkB-proteins)
- ADP (MNXM40333; chebi:456216), C10H12N5O10P2, charge -3, SMILES NC1=NC=NC2=C1N=CN2[C@@H]1O[C@H](COP(=O)([O-])OP(=O)([O-])[O-])[C@@H](O)[C@H]1O
EC numbers: 2.7.11.10 (IkappaB kinase)

The same reaction in each source database:
- MetaCyc 2.7.11.10-RXN: ATP + an IkappaB protein = ADP + a phosphorylated IkappaB protein
- ModelSEED rxn17681 (inhibitor of NF-kappaB kinase; 2.7.11.10-RXN.c; ATP:[IkappaB protein] phosphotransferase; CHUK; IKBKA; IKBKB; IKK; IKK-1; IKK-2; IkappaB kinase; STK12; TANK-binding kinase 1; TBK1; inhibitor of NFkappaB kinase): ATP + IkB-proteins = ADP + Phosphorylated-IkB-proteins
- ModelSEED rxn37941 (2.7.11.10-RXN.e; ATP:[IkappaB protein] phosphotransferase; CHUK; IKBKA; IKBKB; IKK; IKK-1; IKK-2; IkappaB kinase; STK12; TANK-binding kinase 1; TBK1; inhibitor of NF-kappaB kinase; inhibitor of NFkappaB kinase): ATP + IkB-proteins = ADP + Phosphorylated-IkB-proteins
